# PAN1 actin cytoskeleton-regulatory complex
Organism: Saccharomyces cerevisiae S288C
Complex Portal accession: CPX-426
Also called: Pan1p/Sla1p/End3p complex; Pan1/Sla1/End3 complex

Actin cytoskeleton-regulatory complex which is believed to be required for the internalization of endosomes during actin-coupled endocytosis. The complex links the site of endocytosis to the cell membrane-associated actin cytoskeleton, coordinating ARP2/3 stimulation at the later stages of endocytosis. Present in the late endocytic coat.

Properties: END3 and PAN1 appear to be constitutively bound. The inclusion of SLA1 in the complex appear to be dependent on the phosphorylation status of PAN1. phosphorylation of PAN1 terminates its ARP2/3 activation, disrupts its association with SLA1, and returns PAN1 to the cytosol.

Gene Ontology: cell wall organization (GO:0071555); actin cytoskeleton-regulatory complex (GO:1990964); endocytosis (GO:0006897)

Components:
PAN1 (Actin cytoskeleton-regulatory complex protein PAN1, UniProt P32521), 1 copy
SLA1 (Actin cytoskeleton-regulatory complex protein SLA1, UniProt P32790)
END3 (Actin cytoskeleton-regulatory complex protein END3, UniProt P39013), 1 copy

Evidence: physical interaction evidence used in manual assertion (ECO:0000353); intact:EBI-976262